Regulon: BenR regulon
Species: Corynebacterium efficiens YS-314
Database: RegPrecise 3
Biological process: Benzoate degradation
Regulator family: LuxR
Regulator locus tag: CE2309
Regulog: BenR - Corynebacteriaceae
Regulator type: Transcription factor
Regulation mode: activator (repressor)
Size: 8 genes in 3 operons
Method: comparative genomics reconstruction; positions are relative to the first gene's start codon

Regulated operons:
Operon benK
  Site: TTTAGGGGGTTCCCTAGT at -108 (score 5.3)
  benK (CE2310): Benzoate transporter, MFS family
Operon catA-catB-catC
  Site: ATTAGGGAAAAACCTAGG at -117 (score 5.4)
  catA (CE2304): Protocatechuate 3,4-dioxygenase beta subunit (EC 1.13.11.1)
  catB (CE2303): Muconate cycloisomerase (EC 5.5.1.1)
  catC (CE2302): Muconolactone isomerase (EC 5.3.3.4)
Operon benA-benB-benC-benD
  Site: CCTAGGTTTTTCCCTAAT at -174 (score 5.4)
  benA (CE2305): Benzoate 1,2-dioxygenase alpha subunit (EC 1.14.12.10)
  benB (CE2306): Benzoate 1,2-dioxygenase beta subunit (EC 1.14.12.10)
  benC (CE2307): benzoate dioxygenase, ferredoxin reductase component
  benD (CE2308): 1,2-dihydroxycyclohexa-3,5-diene-1-carboxylate dehydrogenase (EC 1.3.1.25)
